Organism: Homo sapiens

Steps in order:

Step 1: TP53 binds the PRDM1 gene
TP53 (p53) binds the p53 response element in the third intron of the PRDM1 (BLIMP1) gene (Yan et al. 2007).
Equation: p-S15,S20-TP53 Tetramer + PRDM1 Gene → p-S15,S20-TP53:PRDM1 Gene
Location: nucleoplasm
Where:
  p-S15,S20-TP53 Tetramer = complex of 4 p-S15,S20-TP53
  p-S15,S20-TP53: with O-phospho-L-serine at 20, O-phospho-L-serine at 15
  p-S15,S20-TP53:PRDM1 Gene = complex of p-S15,S20-TP53 Tetramer, PRDM1 Gene
References, PMID: 17264218
Follows, from another pathway: CHEK2 phosphorylates TP53; CHEK1 phosphorylates TP53; PLK3 phosphorylates TP53
Leads to: step 2

Step 2: TP53 stimulates PRDM1 expression
Binding of TP53 (p53) to the p53 response element in the third intron of the PRDM1 (BLIMP1) gene stimulates BLIMP1 transcription (Yan et al. 2007).
Equation: PRDM1 Gene → PRDM1
Location: nucleoplasm
Positive regulators: p-S15,S20-TP53:PRDM1 Gene (active unit: p-S15,S20-TP53 Tetramer)
References, PMID: 17264218
Leads to: step 3

Step 3: PRDM1 binds the TP53 gene
PRDM1 (BLIMP1) zinc finger transcription factor binds in vicinity of the transcription start site of the TP53 (p53) gene (Yan et al. 2007).
Equation: TP53 gene + PRDM1 → PRDM1:TP53 Gene
Location: nucleoplasm
Where:
  PRDM1:TP53 Gene = complex of TP53 gene, PRDM1
References, PMID: 17264218
Leads to: step 4

Step 4: PRDM1 represses TP53 expression
Binding of PRDM1 (BLIMP1) to the promoter region of the TP53 (p53) gene inhibits TP53 transcription (Yan et al. 2007) probably by inducing repressive methylation of the TP53 promoter (Weige et al. 2014).
Equation: TP53 gene → TP53
Location: nucleoplasm
Inhibitors (-): PRDM1:TP53 Gene (active unit: PRDM1)
References, PMID: 17264218, 24743655
Leads to: step 5

Step 5: TP53 forms homotetramers
TP53 (p53) functions as a stable homotetramer. The tetramerization domain is located within the C-terminus (Stenger et al. 1994, Waterman et al. 1995, Jeffrey et al. 1995, Wang et al. 1995).
Equation: 4 TP53 → TP53 Tetramer
Location: nucleoplasm
Where:
  TP53 Tetramer = complex of 4 TP53
References, PMID: 7878469, 7813439, 7859740, 7891710
Leads on, in another pathway, to: RUNX3 binds TP53; TP53 binds the TIGAR gene; ATR phosphorylates TP53; TP53RK phosphorylates TP53; TAF1 phosphorylates TP53; MDM2 binds TP53; ATM phosphorylates TP53 at S15; TP53 binds the SCO2 gene; BANP binds TP53; CDK2 phosphorylates TP53; AURKA phosphorylates TP53; TP53 binds the RRM2B gene; EHMT1:EHMT2 dimethylates TP53; TP53 binds HIPK1; TP53 binds regulatory elements of SESN1,2,3 genes; p-PKR dimer phosphorylates TP53 tetramer; AMPK phosphorylates TP53; TP53 binds the PTEN promoter; TP53 binds the CCNG1 gene; CDK5 phosphorylates TP53; TP53 binds STK11 and NUAK1; TP53 binds the GLS2 promoter; MAPKAPK5 phosphorylates TP53

Members (2): PRDM1, TP53

These steps make up the pathway: Regulation of TP53 Expression
Reactome R-HSA-6804754

Parent pathway: Regulation of TP53 Expression and Degradation

Transcription of the TP53 (p53) gene is negatively regulated by the TP53 transcriptional target PRDM1 (BLIMP1), which binds to the promoter region of TP53 and probably induces repressive methylation (Yan et al. 2007).
TP53 functions as a homotetramer (Jeffrey et al. 1995, Waterman et al. 1995).
References, PMID: 7878469, 17264218, 7859740